# Arg-specific ADP-ribosyltransferase
Organism: Homo sapiens
Source: UniProt family, family

Members (4):
ART1, ART3, ART4, ART5